Automatic matches of the figure's words to Homo sapiens gene names (unchecked): PTEN, PDK1, TSC1, TSC2, RHEB, CTNNB1, EIF4E

Caption: Schematic diagram of the mTOR signaling pathway. The rapamycin-sensitive mTOR complex (mTORC1) acts on numerous downstream effectors to inhibit macroautophagy and to promote protein translation, transcription, microtubule growth, and cell cycle progression. mTORC1 activity is largely regulated by extracellular nutrients and growth factors and intracellular energy and amino acid stores. Many of these upstream signaling pathways converge on the hamartin/tuberin complex, which are the gene products of TSC1 and TSC2. Tuberin contains a GTP-ase activating protein (GAP) domain that, when complexed with hamartin, inactivates Rheb and thus inhibits mTOR. Insulin and other growth factors activate PI3K/Akt signaling, which relieves the hamartin/tuberin inhibition of mTOR activity, thereby promoting protein synthesis, cell growth, and proliferation. Amino acid-induced activation of mTOR occurs downstream of hamartin/tuberin, and also promotes mTOR-mediated anabolic processes. Conversely, energy or oxygen deprivation activates the hamartin/tuberin complex by stimulating AMPK or REDD1/2 signaling, respectively, to turn off mTOR activity and energy-consuming cellular processes when resources are scarce. 4E-BP1, elongation factor 4E binding protein 1; AMPK, AMP-activated protein kinase; eIF4E, elongation initiation factor 4E; PDK1, phosphoinositide-dependent kinase-1; PI3K, class I phosphoinositide-3 kinase; PTEN, phosphatase and tensin homolog on chromosome 10; RHEB, Ras homolog enriched in brain; S6K, ribosomal S6 kinase; VSP34, class III phosphoinositide-3 kinase vacuolar protein sorting 34.
Paper: Therapeutic role of mammalian target of rapamycin (mTOR) inhibition in preventing epileptogenesis. Sharon S. McDaniel, et al. Neurosci Lett. ;497(3):231-239. PMC3109223, F1
Pathway figure: MTOR signaling pathway
